Relations of Homo sapiens SLC52A1 in Recon X, through Pathway Commons
Pathway Commons derived these pairs by rule from the database's reactions. Any PMIDs belong to those reactions, and may not test the pair.

SLC52A1 controls transport of the chemical riboflavin [PMID 20463145, 21854757].